Q6S4P3
Organism: Homo sapiens

Complexes listed under this subunit:
1. Q6S4P3 x144 [PDB; PDB:4v6b]